Pathway figure: OGR1 activation triggers the expression of the ER stress marker BiP through the JNK/IRE1A signalling pathway
Paper: Activation of pH-Sensing Receptor OGR1 (GPR68) Induces ER Stress Via the IRE1α/JNK Pathway in an Intestinal Epithelial Cell Model. Chiaki Maeyashiki, et al. Sci Rep. 2020;10:1438. PMC6989664, F5
Text mining of the figure suggests these Homo sapiens genes: PLCB3, PLCB4, PLCB1, PLCB2, GPR68, MAPK8, MAPK9, MAPK10, XBP1, MAPK3, MAPK1, PRKCA, PRKCE, PRKCG, PRKCH, PRKCQ, PRKCB, PRKCD, PRKCI, PRKCZ, PRKD3, HSPA5

Caption: OGR1 activation triggers the expression of the ER stress marker BiP through the JNK/IRE1α signalling pathway. Following acidic activation of OGR1, JNK and the UPR molecule IRE1α are phosphorylated and induce downstream XBP1 splicing, which in turn leads to the expression of the ER stress marker BiP in IECs. Acidic activation of OGR1 leads to the blockage of late stage autophagy.
